Abcg2, Abcb1a. Abcb1b mouse PMID:19567673
GO-CAM causal activity model. Organism: Mus musculus.

Steps, upstream to downstream:
1. activity of Abcb1a [genetic interaction: PMID 19567673]
   is causally upstream of or within step 2 (xenobiotic transport) [genetic interaction: PMID 19567673]

2. xenobiotic transport
   occurs in: brain [PMID 19567673]

3. activity of Abcb1b [genetic interaction: PMID 19567673]
   is causally upstream of or within step 4 (xenobiotic transport) [genetic interaction: PMID 19567673]

4. xenobiotic transport
   occurs in: brain [PMID 19567673]

5. activity of Abcg2 [genetic interaction: PMID 19567673]
   is causally upstream of or within step 6 (xenobiotic transport) [genetic interaction: PMID 19567673]

6. xenobiotic transport
   occurs in: brain [PMID 19567673]

7. activity of Abcb1a [genetic interaction: PMID 19567673]
   is causally upstream of or within step 8 (xenobiotic transport) [genetic interaction: PMID 19567673]

8. xenobiotic transport
   occurs in: cerebrospinal fluid [PMID 19567673]

9. activity of Abcb1b [genetic interaction: PMID 19567673]
   is causally upstream of or within step 10 (xenobiotic transport) [genetic interaction: PMID 19567673]

10. xenobiotic transport
   occurs in: cerebrospinal fluid [PMID 19567673]

11. activity of Abcg2 [genetic interaction: PMID 19567673]
   is causally upstream of or within step 12 (xenobiotic transport) [genetic interaction: PMID 19567673]

12. xenobiotic transport
   occurs in: cerebrospinal fluid [PMID 19567673]

Gene products: Abcb1a, Abcb1b, Abcg2